Organism: Homo sapiens
Assembly: Heterodimer

Components:
1. JUNB (Transcription factor JunB, UniProt P17275), 1 copy
2. BATF3 (Basic leucine zipper transcriptional factor ATF-like 3, UniProt Q9NR55), 1 copy

Evidence: physical interaction evidence used in manual assertion (ECO:0000353); intact:EBI-26587753
References: PMID 28186491, PMID 23661758, PMID 28659618

Complex: bZIP transcription factor complex, BATF3-JUNB
Complex Portal accession: CPX-7101
Also called: BATF3-JUNB transcription factor complex

Transcription factor complex which binds to a specific DNA consensus sequence to regulate transcription. The DNA recognition sequence depends on the composition of the bZIP dimer with the complex either binding to the preferred region of one of the partners or to a novel bZIP cognate site.

Properties: Dimerization is mediated by the basic leucine-zipper (bZIP) 60-80 amino acid domain, consisting of a highly conserved DNA binding basic region and a more diversified leucine zipper dimerization region. The latter domain adopts an alpha helical structure where leucine, or leucine-like, side chains line up on the same side of the helix and interact with the alpha helix of the leucine zipper of the other family member to enable dimer formation. DNA binding specificity appears to be linked to low-affinity binding sites which guide transcription factors to their cognate target sites.

Gene Ontology: regulation of transcription by RNA polymerase II (GO:0006357); nucleus (GO:0005634); RNA polymerase II transcription regulatory region sequence-specific DNA binding (GO:0000977); DNA-binding transcription factor activity, RNA polymerase II-specific (GO:0000981); RNA polymerase II transcription regulator complex (GO:0090575)